BUD22 (SGD:S000004616)
Organism: Saccharomyces cerevisiae S288C
Type: Gene Ontology causal activity model

Annotated activities:
- BUD22 acts in maturation of SSU-rRNA [PMID 20498295]
- BUD22 acts in ribosomal small subunit biogenesis [PMID 20498295]
- BUD22 has no recorded molecular function [GO_REF:0000015]
Other statements:
- BUD22 (located in nucleolus) [PMID 14562095]
- BUD22 (located in nucleus) [PMID 11452010]
- BUD22 (part of 90S preribosome) [PMID 19806183]